Ligand: spiroxatrine
Type: synthetic organic

Targets:
- 5-HT1A receptor [HTR1A] (agonist, full agonist; pKi 8.8; human; PMID 9760039)
- 5-HT2B receptor [HTR2B] (antagonist; pKi 6.3-6.8; human; PMID 9459568)
- α1A-adrenoceptor [ADRA1A] (antagonist; pKi 6.9-7.3; human; PMID 11459121, 32608144)
- α1B-adrenoceptor [ADRA1B] (antagonist; pKi 7.6; human; PMID 11459121)
- α1D-adrenoceptor [ADRA1D] (antagonist; pKi 7.9; human; PMID 11459121, 32608144)
- α2A-adrenoceptor [ADRA2A] (antagonist; pKi 7.0-7.3; human; PMID 7996470, 35224877)
- α2B-adrenoceptor [ADRA2B] (antagonist; pKi 7.9-8.8; human; PMID 7996470, 35224877)
- α2C-adrenoceptor [ADRA2C] (antagonist; pKi 8.7-9.0; human; PMID 7996470, 35224877)